Peptide methionine sulfoxide reductase MsrA (gene MSRA, UniProt C0MCD1, HMDBP13683); also called Protein-methionine-S-oxide reductase, Peptide-methionine (S)-S-oxide reductase, Peptide Met(O) reductase

Organism: Streptococcus equi subsp. zooepidemicus H70
EC: 1.8.4.11
Specific function: Has an important function as a repair enzyme for proteins that have been inactivated by oxidation. Catalyzes the reversible oxidation-reduction of methionine sulfoxide in proteins to methionine.
Domains: PMSR (PF01625)

Gene Ontology:
Biological process: cellular protein modification process
Molecular function: peptide-methionine (S)-S-oxide reductase activity; L-methionine:thioredoxin-disulfide S-oxidoreductase activity

References:
PMID 19325880